SEED subsystem: mnm5U34 biosynthesis bacteria

Functional roles, each with the reactions it catalyses.

Cysteine desulfurase (EC 2.8.1.7)
  rxn09310: ATP + L-Tyrosine + L-Cysteine + 1-deoxy-D-xylulose5-phosphate => H2O + CO2 + PPi + AMP + L-Alanine + H+ + 4-Methyl-5--2-phosphoethyl-thiazole + 4-Hydroxy-benzylalcohol
tRNA (5-methylaminomethyl-2-thiouridylate)-methyltransferase (EC 2.1.1.61)
  rxn13784: (nothing) <=> RNA transcription

Class: RNA Metabolism > RNA processing and modification